A drug group

The drug group described above: Aclatonium
KEGG drug group DG01291

Members:
- C20131  Aclatonium
- D01955  Aclatonium napadisilate (JAN)  <JP>
